Curated chemical-gene interactions, Comparative Toxicogenomics Database
Organism: Rattus norvegicus

Effects on cell and tissue processes:
- Plant Extracts inhibits the reaction [[Sodium Fluoride affects metabolic process] which results in decreased abundance of the compound], in Serum (PMID 34089294)
- [Sodium Fluoride affects metabolic process] which results in decreased abundance of the compound, in Serum (PMID 34089294)

Compound: 1-(2,3-dibenzimidazol-2-ylpropyl)-2-methoxybenzene (MeSH C000613189)
